PSME1 (Homo sapiens): relations recorded in Comparative Toxicogenomics Database
Gene-to-gene relations here were derived automatically, often by joining two papers through a shared chemical. They need not mean that one gene acts on the other.

PSME1 has its expression controlled by TGFB1 [PMID 30165855].
PSME1 has its state changed by AQP7 [PMID 11972053, 32406909]; AQP9 [PMID 11972053, 19341753, 32406909]; AS3MT [PMID 28537708, 32406909]; ATOX1 [PMID 15359738, 32278528]; ATP7A [PMID 11350187, 14985339, 15359738, 15467011, 15923132, 21336677 and 5 more]; ATP7B [PMID 15359738, 16549536, 24368744, 24522273, 32278528]; CLDN3 [PMID 15359738, 23053666]; CLDN4 [PMID 15359738, 23053666]; CTSL [PMID 23968587, 32406909]; GSTO1 [PMID 16930657, 32406909]; MTHFR [PMID 15359738, 24583748]; OGA; PNP [PMID 12928150, 19248796, 32406909]; SCO1 [PMID 15359738, 21563821]; SCO2 [PMID 15359738, 21563821, 23345593]; SELENBP1 [PMID 15359738, 23720494]; SLC31A1 [PMID 15359738, 25594011, 32278528]; SLC31A2 [PMID 15359738, 24522273]; SLCO1B1 [PMID 16479312, 32406909]; SMIM1 [PMID 15359738, 23720494].
PSME1 is affected by 17beta-estradiol [PMID 23019147, 30165855]; 2,4,6-tribromophenol [PMID 31675489]; 2,4-dibromophenyl 2,4,6-tribromophenyl ether [PMID 31675489]; 5-aza-2'-deoxycytidine [PMID 23300844]; Bisphenol B [PMID 34186270]; Copper; N-benzyloxycarbonyl-L-leucyl-L-leucyl-L-leucinal [PMID 31806706]; Selenium [PMID 19244175]; acrolein [PMID 32699268]; all-trans-retinoic acid [PMID 33167477]; alpha-pinene [PMID 32699268]; arsenite(3-) [PMID 32406909]; benzo[a]pyrene [PMID 20498004, 22228805, 27901495]; bisphenol A [PMID 30903817, 31675489, 37567409]; bisphenol F [PMID 34186270]; cisplatin [PMID 23300844]; copper(II) sulfate [PMID 19549813]; cyclosporin A [PMID 19770486, 25562108]; decabromodiphenyl ether [PMID 31675489]; diuron [PMID 35967413]; doxorubicin [PMID 25896364, 29803840]; enzyme inhibitor [PMID 23301498]; ivermectin [PMID 32959892]; lithium chloride [PMID 23527032]; microcystin RR [PMID 19111056].
PSME1 is affected by ozone [PMID 32699268]; silicon dioxide [PMID 25895662]; sodium arsenite [PMID 33939924]; valproic acid [PMID 23179753, 25979313]; volatile organic compound [PMID 32699268].
PSME1 is in a complex with CAPRIN1; G3BP1.